A pathway curated in 83 organisms.

Members:
- Lipoyl-[GcvH]:protein N-lipoyltransferase (EC 2.3.1.200), 1 protein: N(6)-[(R)-lipoyl]-L-lysyl-[glycine-cleavage complex H protein] + L-lysyl-[lipoyl-carrier protein] = L-lysyl-[glycine-cleavage complex H protein] + N(6)-[(R)-lipoyl]-L-lysyl-[lipoyl-carrier protein]

Sub-pathway: protein N(6)-(lipoyl)lysine from lipoate
Step 1 of 2:
- Lipoate-protein ligase A (EC 6.3.1.20), 66 proteins: L-lysyl-[lipoyl-carrier protein] + (R)-lipoate + ATP = N(6)-[(R)-lipoyl]-L-lysyl-[lipoyl-carrier protein] + AMP + diphosphate + H(+)
- Putative lipoate-protein ligase A (EC 6.3.1.20), 6 proteins: L-lysyl-[lipoyl-carrier protein] + (R)-lipoate + ATP = N(6)-[(R)-lipoyl]-L-lysyl-[lipoyl-carrier protein] + AMP + diphosphate + H(+)
- Probable lipoate-protein ligase A (EC 6.3.1.20), 2 proteins: L-lysyl-[lipoyl-carrier protein] + (R)-lipoate + ATP = N(6)-[(R)-lipoyl]-L-lysyl-[lipoyl-carrier protein] + AMP + diphosphate + H(+)
- Lipoate--protein ligase 1 (EC 6.3.1.20), 2 proteins: L-lysyl-[lipoyl-carrier protein] + (R)-lipoate + ATP = N(6)-[(R)-lipoyl]-L-lysyl-[lipoyl-carrier protein] + AMP + diphosphate + H(+); (R)-dihydrolipoate + L-lysyl-[lipoyl-carrier protein] + ATP = N(6)-[(R)-dihydrolipoyl]-L-lysyl-[lipoyl-carrier protein] + AMP + diphosphate + H(+); (R)-dihydrolipoate + ATP + H(+) = N(6)-[(R)-dihydrolipoyl]-5'-AMP + diphosphate; N(6)-[(R)-dihydrolipoyl]-5'-AMP + L-lysyl-[lipoyl-carrier protein] = N(6)-[(R)-dihydrolipoyl]-L-lysyl-[lipoyl-carrier protein] + AMP + 2 H(+)
- Lipoate--protein ligase 2 (EC 6.3.1.20), 1 protein: L-lysyl-[lipoyl-carrier protein] + (R)-lipoate + ATP = N(6)-[(R)-lipoyl]-L-lysyl-[lipoyl-carrier protein] + AMP + diphosphate + H(+)
- Lipoate--protein ligase (EC 6.3.1.20), 1 protein: L-lysyl-[lipoyl-carrier protein] + (R)-lipoate + ATP = N(6)-[(R)-lipoyl]-L-lysyl-[lipoyl-carrier protein] + AMP + diphosphate + H(+)
- Lipoate-protein ligase A subunit 1 (EC 6.3.1.20), 1 protein: L-lysyl-[lipoyl-carrier protein] + (R)-lipoate + ATP = N(6)-[(R)-lipoyl]-L-lysyl-[lipoyl-carrier protein] + AMP + diphosphate + H(+)
- Lipoate-protein ligase A subunit 2 (EC 6.3.1.20), 1 protein: L-lysyl-[lipoyl-carrier protein] + (R)-lipoate + ATP = N(6)-[(R)-lipoyl]-L-lysyl-[lipoyl-carrier protein] + AMP + diphosphate + H(+)
- Lipoate-protein ligase LplJ (EC 6.3.1.20), 1 protein: L-lysyl-[lipoyl-carrier protein] + (R)-lipoate + ATP = N(6)-[(R)-lipoyl]-L-lysyl-[lipoyl-carrier protein] + AMP + diphosphate + H(+)
Step 2 of 2:
- Lipoate-protein ligase A (EC 6.3.1.20), 66 proteins: L-lysyl-[lipoyl-carrier protein] + (R)-lipoate + ATP = N(6)-[(R)-lipoyl]-L-lysyl-[lipoyl-carrier protein] + AMP + diphosphate + H(+)
- Putative lipoate-protein ligase A (EC 6.3.1.20), 6 proteins: L-lysyl-[lipoyl-carrier protein] + (R)-lipoate + ATP = N(6)-[(R)-lipoyl]-L-lysyl-[lipoyl-carrier protein] + AMP + diphosphate + H(+)
- Lipoyl amidotransferase LIPT1, mitochondrial (EC 2.3.1.200, 2.3.1.-), 3 proteins: N(6)-[(R)-lipoyl]-L-lysyl-[glycine-cleavage complex H protein] + L-lysyl-[lipoyl-carrier protein] = L-lysyl-[glycine-cleavage complex H protein] + N(6)-[(R)-lipoyl]-L-lysyl-[lipoyl-carrier protein]; (R)-lipoyl-5'-AMP + L-lysyl-[lipoyl-carrier protein] = N(6)-[(R)-lipoyl]-L-lysyl-[lipoyl-carrier protein] + AMP + 2 H(+)
- Probable lipoate-protein ligase A (EC 6.3.1.20), 2 proteins: L-lysyl-[lipoyl-carrier protein] + (R)-lipoate + ATP = N(6)-[(R)-lipoyl]-L-lysyl-[lipoyl-carrier protein] + AMP + diphosphate + H(+)
- Lipoate--protein ligase 1 (EC 6.3.1.20), 2 proteins: L-lysyl-[lipoyl-carrier protein] + (R)-lipoate + ATP = N(6)-[(R)-lipoyl]-L-lysyl-[lipoyl-carrier protein] + AMP + diphosphate + H(+); (R)-dihydrolipoate + L-lysyl-[lipoyl-carrier protein] + ATP = N(6)-[(R)-dihydrolipoyl]-L-lysyl-[lipoyl-carrier protein] + AMP + diphosphate + H(+); (R)-dihydrolipoate + ATP + H(+) = N(6)-[(R)-dihydrolipoyl]-5'-AMP + diphosphate; N(6)-[(R)-dihydrolipoyl]-5'-AMP + L-lysyl-[lipoyl-carrier protein] = N(6)-[(R)-dihydrolipoyl]-L-lysyl-[lipoyl-carrier protein] + AMP + 2 H(+)
- Lipoate--protein ligase 2 (EC 6.3.1.20), 1 protein: L-lysyl-[lipoyl-carrier protein] + (R)-lipoate + ATP = N(6)-[(R)-lipoyl]-L-lysyl-[lipoyl-carrier protein] + AMP + diphosphate + H(+)
- Lipoate--protein ligase (EC 6.3.1.20), 1 protein: L-lysyl-[lipoyl-carrier protein] + (R)-lipoate + ATP = N(6)-[(R)-lipoyl]-L-lysyl-[lipoyl-carrier protein] + AMP + diphosphate + H(+)
- Lipoate-protein ligase A subunit 1 (EC 6.3.1.20), 1 protein: L-lysyl-[lipoyl-carrier protein] + (R)-lipoate + ATP = N(6)-[(R)-lipoyl]-L-lysyl-[lipoyl-carrier protein] + AMP + diphosphate + H(+)
- Lipoate-protein ligase A subunit 2 (EC 6.3.1.20), 1 protein: L-lysyl-[lipoyl-carrier protein] + (R)-lipoate + ATP = N(6)-[(R)-lipoyl]-L-lysyl-[lipoyl-carrier protein] + AMP + diphosphate + H(+)
- Lipoate-protein ligase LplJ (EC 6.3.1.20), 1 protein: L-lysyl-[lipoyl-carrier protein] + (R)-lipoate + ATP = N(6)-[(R)-lipoyl]-L-lysyl-[lipoyl-carrier protein] + AMP + diphosphate + H(+)

Pathway: protein lipoylation via exogenous pathway (protein modification).
